Organism: Homo sapiens
Category: Metabolite Pathway / Metabolic

## Description
Nomegestrol is a drug that is not metabolized by the human body as determined by current research and biotransformer analysis. Nomegestrol passes through the liver and is then excreted from the body mainly through the kidney.

## Proteins
Solute carrier organic anion transporter family member 1B1 (SLCO1B1, Q9Y6L6)

## Compounds and other labels in the diagram
Liver

## References
PMID 29126136, PMID 10358072, PMID 10601278, PMID 10644574

Pathway: Nomegestrol Drug Metabolism (SMP0130930, PW132598)